IL12 signalling
Organism: Mus musculus
Source: CellChatDB v2

Ligand -> receptor pairs (+ joins subunits):
1. Il12a+Il12b -> Il12rb1+Il12rb2 (secreted signaling; PMID 26918147)
2. Il12b+Il23a -> Il23r+Il12rb1 (secreted signaling; PMID 11114383)
3. Il27+Ebi3 -> Il27ra+Il6st (secreted signaling; PMID 25861977)

Ligand-side genes: Ebi3 (Interleukin-27 subunit beta); Il12a (Interleukin-12 subunit alpha); Il12b (Interleukin-12 subunit beta); Il23a (Interleukin-23 subunit alpha); Il27 (Interleukin-27 subunit alpha)
Receptor genes: Il12rb1 (Interleukin-12 receptor subunit beta-1); Il12rb2 (Interleukin-12 receptor subunit beta-2); Il23r (Interleukin-23 receptor); Il27ra (Interleukin-27 receptor subunit alpha); Il6st (Interleukin-6 receptor subunit beta)